Candidate Homo sapiens genes, from OCR of the figure and alias matching: COCH, SAG, NPR3, NPR1

Caption: The biosynthesis, metabolism and signaling of SA. (A) Both isochorismate synthase (ICS) and phenylalanine ammonia lyase (PAL) pathways start from chorismate. For the proposed PAL pathway, SA can be synthesized from Phe through a series of enzymatic reactions. In Arabidopsis, most pathogen-induced SA is generated from ICS pathway. Chorismate (CA) is converted to isochorismate (IC) by ICS1/ICS2. IC is then transported to cytosol by the MATE transporter ENHANCED DISEASE SUSCEPTIBILITY 5 (EDS5), where IC is converted to SA. To regulate SA levels, SA undergoes different chemical modifications, including glycosylation, methylation and hydroxylation. (B) When SA levels are low in the uninfected state, NPR3/4 interact with TGA2/5/6 to inhibit the expression of SA-induced defense genes. While in the presence of elevated SA levels, the transcriptional repression activities of NPR3/4 have been suppressed. At the same time, binding of SA promotes the transcriptional activation of NPR1, which recruits transcription factors to induce expression of defense-related genes. PBS3, AVRPPHB SUSCEPTIBLE 3 (PBS3); IC-9-Glu, isochorismate-9-glutamate; EPS1, ENHANCED PSEUDOMONAS SUSCEPTIBILITY 1; BSMT1, SA METHYL TRANSFERASE 1; PAL, PHENYLALANINE AMMONIA-LYASE; S3H, SALICYLIC ACID 3-HYDROXYLASE; S5H, SALICYLIC ACID 5-HYDROXYLASE
Paper: Salicylic acid and jasmonic acid in plant immunity. Pingyu Zhang, et al. Hortic Res. 2025 Jul;12(7). PMC12058309, F1
Pathway figure: Biosynthesis, metabolism and signaling of SA
